methacrylaldehyde (part 12 of 27)
Homo sapiens, Comparative Toxicogenomics Database, MeSH C039175

- [Acrolein co-treated with methacrylaldehyde co-treated with alpha-pinene co-treated with Ozone] results in increased oxidation of JRK mRNA (PMID 32699268)
- [Acrolein co-treated with methacrylaldehyde co-treated with Ozone] results in increased oxidation of JRK mRNA (PMID 32845096)
- [Air Pollutants results in increased abundance of [Acrolein co-treated with methacrylaldehyde co-treated with alpha-pinene co-treated with Ozone]] which results in increased oxidation of JRK mRNA (PMID 32699268)
- [Acrolein co-treated with methacrylaldehyde co-treated with alpha-pinene co-treated with Ozone] results in decreased expression of JUN mRNA (PMID 32699268)
- [Air Pollutants results in increased abundance of [Acrolein co-treated with methacrylaldehyde co-treated with alpha-pinene co-treated with Ozone]] which results in decreased expression of JUN mRNA (PMID 32699268)
- [Acrolein co-treated with methacrylaldehyde co-treated with alpha-pinene co-treated with Ozone] results in decreased expression of KANK2 mRNA (PMID 32699268)
- [Air Pollutants results in increased abundance of [Acrolein co-treated with methacrylaldehyde co-treated with alpha-pinene co-treated with Ozone]] which results in decreased expression of KANK2 mRNA (PMID 32699268)
- [Acrolein co-treated with methacrylaldehyde co-treated with alpha-pinene co-treated with Ozone] results in decreased expression of KANSL2 mRNA (PMID 32699268)
- [Air Pollutants results in increased abundance of [Acrolein co-treated with methacrylaldehyde co-treated with alpha-pinene co-treated with Ozone]] which results in decreased expression of KANSL2 mRNA (PMID 32699268)
- [Acrolein co-treated with methacrylaldehyde co-treated with alpha-pinene co-treated with Ozone] results in increased oxidation of KAT5 mRNA (PMID 32699268)
- [Air Pollutants results in increased abundance of [Acrolein co-treated with methacrylaldehyde co-treated with alpha-pinene co-treated with Ozone]] which results in increased oxidation of KAT5 mRNA (PMID 32699268)
- [Acrolein co-treated with methacrylaldehyde co-treated with alpha-pinene co-treated with Ozone] results in decreased expression of and results in increased oxidation of KAT6A mRNA (PMID 32699268)
- [Air Pollutants results in increased abundance of [Acrolein co-treated with methacrylaldehyde co-treated with alpha-pinene co-treated with Ozone]] which results in decreased expression of and results in increased oxidation of KAT6A mRNA (PMID 32699268)
- [Acrolein co-treated with methacrylaldehyde co-treated with alpha-pinene co-treated with Ozone] results in decreased expression of KAT7 mRNA (PMID 32699268)
- [Air Pollutants results in increased abundance of [Acrolein co-treated with methacrylaldehyde co-treated with alpha-pinene co-treated with Ozone]] which results in decreased expression of KAT7 mRNA (PMID 32699268)
- [Acrolein co-treated with methacrylaldehyde co-treated with alpha-pinene co-treated with Ozone] results in decreased expression of KBTBD8 mRNA (PMID 32699268)
- [Air Pollutants results in increased abundance of [Acrolein co-treated with methacrylaldehyde co-treated with alpha-pinene co-treated with Ozone]] which results in decreased expression of KBTBD8 mRNA (PMID 32699268)
- [Acrolein co-treated with methacrylaldehyde co-treated with alpha-pinene co-treated with Ozone] results in decreased expression of KCNQ1OT1 mRNA (PMID 32699268)
- [Air Pollutants results in increased abundance of [Acrolein co-treated with methacrylaldehyde co-treated with alpha-pinene co-treated with Ozone]] which results in decreased expression of KCNQ1OT1 mRNA (PMID 32699268)
- [Acrolein co-treated with methacrylaldehyde co-treated with alpha-pinene co-treated with Ozone] results in increased oxidation of KCTD10 mRNA (PMID 32699268)
- [Air Pollutants results in increased abundance of [Acrolein co-treated with methacrylaldehyde co-treated with alpha-pinene co-treated with Ozone]] which results in increased oxidation of KCTD10 mRNA (PMID 32699268)
- [Acrolein co-treated with methacrylaldehyde co-treated with alpha-pinene co-treated with Ozone] results in increased oxidation of KCTD17 mRNA (PMID 32699268)
- [Air Pollutants results in increased abundance of [Acrolein co-treated with methacrylaldehyde co-treated with alpha-pinene co-treated with Ozone]] which results in increased oxidation of KCTD17 mRNA (PMID 32699268)
- [Acrolein co-treated with methacrylaldehyde co-treated with alpha-pinene co-treated with Ozone] results in increased expression of KCTD20 mRNA (PMID 32699268)
- [Air Pollutants results in increased abundance of [Acrolein co-treated with methacrylaldehyde co-treated with alpha-pinene co-treated with Ozone]] which results in increased expression of KCTD20 mRNA (PMID 32699268)
- [Acrolein co-treated with methacrylaldehyde co-treated with alpha-pinene co-treated with Ozone] results in increased oxidation of KCTD5 mRNA (PMID 32699268)
- [Air Pollutants results in increased abundance of [Acrolein co-treated with methacrylaldehyde co-treated with alpha-pinene co-treated with Ozone]] which results in increased oxidation of KCTD5 mRNA (PMID 32699268)
- [Acrolein co-treated with methacrylaldehyde co-treated with alpha-pinene co-treated with Ozone] results in increased oxidation of KCTD9 mRNA (PMID 32699268)
- [Air Pollutants results in increased abundance of [Acrolein co-treated with methacrylaldehyde co-treated with alpha-pinene co-treated with Ozone]] which results in increased oxidation of KCTD9 mRNA (PMID 32699268)
- [Acrolein co-treated with methacrylaldehyde co-treated with alpha-pinene co-treated with Ozone] results in increased oxidation of KDELR1 mRNA (PMID 32699268)
- [Air Pollutants results in increased abundance of [Acrolein co-treated with methacrylaldehyde co-treated with alpha-pinene co-treated with Ozone]] which results in increased oxidation of KDELR1 mRNA (PMID 32699268)
- [Acrolein co-treated with methacrylaldehyde co-treated with alpha-pinene co-treated with Ozone] results in decreased expression of KDM2A mRNA (PMID 32699268)
- [Air Pollutants results in increased abundance of [Acrolein co-treated with methacrylaldehyde co-treated with alpha-pinene co-treated with Ozone]] which results in decreased expression of KDM2A mRNA (PMID 32699268)
- [Acrolein co-treated with methacrylaldehyde co-treated with Ozone] results in increased oxidation of KDM3A mRNA (PMID 32845096)
- [Acrolein co-treated with methacrylaldehyde co-treated with alpha-pinene co-treated with Ozone] results in increased oxidation of KDM4C mRNA (PMID 32699268)
- [Air Pollutants results in increased abundance of [Acrolein co-treated with methacrylaldehyde co-treated with alpha-pinene co-treated with Ozone]] which results in increased oxidation of KDM4C mRNA (PMID 32699268)
- [Acrolein co-treated with methacrylaldehyde co-treated with alpha-pinene co-treated with Ozone] results in increased oxidation of KDM5D mRNA (PMID 32699268)
- [Air Pollutants results in increased abundance of [Acrolein co-treated with methacrylaldehyde co-treated with alpha-pinene co-treated with Ozone]] which results in increased oxidation of KDM5D mRNA (PMID 32699268)
- [Acrolein co-treated with methacrylaldehyde co-treated with alpha-pinene co-treated with Ozone] results in increased oxidation of KHDC4 mRNA (PMID 32699268)
- [Air Pollutants results in increased abundance of [Acrolein co-treated with methacrylaldehyde co-treated with alpha-pinene co-treated with Ozone]] which results in increased oxidation of KHDC4 mRNA (PMID 32699268)
- [Acrolein co-treated with methacrylaldehyde co-treated with alpha-pinene co-treated with Ozone] results in increased oxidation of KHNYN mRNA (PMID 32699268)
- [Air Pollutants results in increased abundance of [Acrolein co-treated with methacrylaldehyde co-treated with alpha-pinene co-treated with Ozone]] which results in increased oxidation of KHNYN mRNA (PMID 32699268)
- [Acrolein co-treated with methacrylaldehyde co-treated with alpha-pinene co-treated with Ozone] results in increased oxidation of KIAA0753 mRNA (PMID 32699268)
- [Air Pollutants results in increased abundance of [Acrolein co-treated with methacrylaldehyde co-treated with alpha-pinene co-treated with Ozone]] which results in increased oxidation of KIAA0753 mRNA (PMID 32699268)
- [Acrolein co-treated with methacrylaldehyde co-treated with alpha-pinene co-treated with Ozone] results in increased oxidation of KIAA0930 mRNA (PMID 32699268)
- [Air Pollutants results in increased abundance of [Acrolein co-treated with methacrylaldehyde co-treated with alpha-pinene co-treated with Ozone]] which results in increased oxidation of KIAA0930 mRNA (PMID 32699268)
- [Acrolein co-treated with methacrylaldehyde co-treated with alpha-pinene co-treated with Ozone] results in increased oxidation of KIAA1191 mRNA (PMID 32699268)
- [Air Pollutants results in increased abundance of [Acrolein co-treated with methacrylaldehyde co-treated with alpha-pinene co-treated with Ozone]] which results in increased oxidation of KIAA1191 mRNA (PMID 32699268)
- [Acrolein co-treated with methacrylaldehyde co-treated with alpha-pinene co-treated with Ozone] results in decreased expression of KIAA1671 mRNA (PMID 32699268)
- [Air Pollutants results in increased abundance of [Acrolein co-treated with methacrylaldehyde co-treated with alpha-pinene co-treated with Ozone]] which results in decreased expression of KIAA1671 mRNA (PMID 32699268)
- [Acrolein co-treated with methacrylaldehyde co-treated with alpha-pinene co-treated with Ozone] results in increased oxidation of KIAA2013 mRNA (PMID 32699268)
- [Air Pollutants results in increased abundance of [Acrolein co-treated with methacrylaldehyde co-treated with alpha-pinene co-treated with Ozone]] which results in increased oxidation of KIAA2013 mRNA (PMID 32699268)
- [Acrolein co-treated with methacrylaldehyde co-treated with alpha-pinene co-treated with Ozone] results in increased oxidation of KIDINS220 mRNA (PMID 32699268)
- [Air Pollutants results in increased abundance of [Acrolein co-treated with methacrylaldehyde co-treated with alpha-pinene co-treated with Ozone]] which results in increased oxidation of KIDINS220 mRNA (PMID 32699268)
- [Acrolein co-treated with methacrylaldehyde co-treated with alpha-pinene co-treated with Ozone] results in decreased expression of and results in increased oxidation of KIF13A mRNA (PMID 32699268)
- [Air Pollutants results in increased abundance of [Acrolein co-treated with methacrylaldehyde co-treated with alpha-pinene co-treated with Ozone]] which results in decreased expression of and results in increased oxidation of KIF13A mRNA (PMID 32699268)
- [Acrolein co-treated with methacrylaldehyde co-treated with alpha-pinene co-treated with Ozone] results in increased oxidation of KIF18B mRNA (PMID 32699268)
- [Acrolein co-treated with methacrylaldehyde co-treated with Ozone] results in increased oxidation of KIF18B mRNA (PMID 32845096)
- [Air Pollutants results in increased abundance of [Acrolein co-treated with methacrylaldehyde co-treated with alpha-pinene co-treated with Ozone]] which results in increased oxidation of KIF18B mRNA (PMID 32699268)
- [Acrolein co-treated with methacrylaldehyde co-treated with alpha-pinene co-treated with Ozone] results in decreased expression of KIF23 mRNA (PMID 32699268)
- [Air Pollutants results in increased abundance of [Acrolein co-treated with methacrylaldehyde co-treated with alpha-pinene co-treated with Ozone]] which results in decreased expression of KIF23 mRNA (PMID 32699268)
- [Acrolein co-treated with methacrylaldehyde co-treated with Ozone] results in increased expression of KIF27 mRNA (PMID 32845096)
- [Acrolein co-treated with methacrylaldehyde co-treated with alpha-pinene co-treated with Ozone] results in increased oxidation of KIF2A mRNA (PMID 32699268)
- [Air Pollutants results in increased abundance of [Acrolein co-treated with methacrylaldehyde co-treated with alpha-pinene co-treated with Ozone]] which results in increased oxidation of KIF2A mRNA (PMID 32699268)
- [Acrolein co-treated with methacrylaldehyde co-treated with alpha-pinene co-treated with Ozone] results in increased oxidation of KIFBP mRNA (PMID 32699268)
- [Air Pollutants results in increased abundance of [Acrolein co-treated with methacrylaldehyde co-treated with alpha-pinene co-treated with Ozone]] which results in increased oxidation of KIFBP mRNA (PMID 32699268)
- [Acrolein co-treated with methacrylaldehyde co-treated with alpha-pinene co-treated with Ozone] results in increased oxidation of KIZ mRNA (PMID 32699268)
- [Air Pollutants results in increased abundance of [Acrolein co-treated with methacrylaldehyde co-treated with alpha-pinene co-treated with Ozone]] which results in increased oxidation of KIZ mRNA (PMID 32699268)
- [Acrolein co-treated with methacrylaldehyde co-treated with alpha-pinene co-treated with Ozone] results in increased oxidation of KLC1 mRNA (PMID 32699268)
- [Acrolein co-treated with methacrylaldehyde co-treated with Ozone] results in increased oxidation of KLC1 mRNA (PMID 32845096)
- [Air Pollutants results in increased abundance of [Acrolein co-treated with methacrylaldehyde co-treated with alpha-pinene co-treated with Ozone]] which results in increased oxidation of KLC1 mRNA (PMID 32699268)
- [Acrolein co-treated with methacrylaldehyde co-treated with alpha-pinene co-treated with Ozone] results in increased oxidation of KLF16 mRNA (PMID 32699268)
- [Air Pollutants results in increased abundance of [Acrolein co-treated with methacrylaldehyde co-treated with alpha-pinene co-treated with Ozone]] which results in increased oxidation of KLF16 mRNA (PMID 32699268)
- [Acrolein co-treated with methacrylaldehyde co-treated with alpha-pinene co-treated with Ozone] results in decreased expression of KLF5 mRNA (PMID 32699268)
- [Air Pollutants results in increased abundance of [Acrolein co-treated with methacrylaldehyde co-treated with alpha-pinene co-treated with Ozone]] which results in decreased expression of KLF5 mRNA (PMID 32699268)
- [Acrolein co-treated with methacrylaldehyde co-treated with alpha-pinene co-treated with Ozone] results in decreased expression of KLF6 mRNA (PMID 32699268)
- [Air Pollutants results in increased abundance of [Acrolein co-treated with methacrylaldehyde co-treated with alpha-pinene co-treated with Ozone]] which results in decreased expression of KLF6 mRNA (PMID 32699268)
- [Acrolein co-treated with methacrylaldehyde co-treated with alpha-pinene co-treated with Ozone] results in increased oxidation of KLHDC4 mRNA (PMID 32699268)
- [Acrolein co-treated with methacrylaldehyde co-treated with Ozone] results in increased oxidation of KLHDC4 mRNA (PMID 32845096)
- [Air Pollutants results in increased abundance of [Acrolein co-treated with methacrylaldehyde co-treated with alpha-pinene co-treated with Ozone]] which results in increased oxidation of KLHDC4 mRNA (PMID 32699268)
- [Acrolein co-treated with methacrylaldehyde co-treated with alpha-pinene co-treated with Ozone] results in decreased expression of KLHL13 mRNA (PMID 32699268)
- [Acrolein co-treated with methacrylaldehyde co-treated with Ozone] results in decreased expression of KLHL13 mRNA (PMID 32845096)
- [Air Pollutants results in increased abundance of [Acrolein co-treated with methacrylaldehyde co-treated with alpha-pinene co-treated with Ozone]] which results in decreased expression of KLHL13 mRNA (PMID 32699268)
- [Acrolein co-treated with methacrylaldehyde co-treated with alpha-pinene co-treated with Ozone] results in decreased expression of and results in increased oxidation of KLHL21 mRNA (PMID 32699268)
- [Air Pollutants results in increased abundance of [Acrolein co-treated with methacrylaldehyde co-treated with alpha-pinene co-treated with Ozone]] which results in decreased expression of and results in increased oxidation of KLHL21 mRNA (PMID 32699268)
- [Acrolein co-treated with methacrylaldehyde co-treated with alpha-pinene co-treated with Ozone] results in increased expression of KLHL42 mRNA (PMID 32699268)
- [Air Pollutants results in increased abundance of [Acrolein co-treated with methacrylaldehyde co-treated with alpha-pinene co-treated with Ozone]] which results in increased expression of KLHL42 mRNA (PMID 32699268)
- [Acrolein co-treated with methacrylaldehyde co-treated with alpha-pinene co-treated with Ozone] results in increased oxidation of KMT5B mRNA (PMID 32699268)
- [Air Pollutants results in increased abundance of [Acrolein co-treated with methacrylaldehyde co-treated with alpha-pinene co-treated with Ozone]] which results in increased oxidation of KMT5B mRNA (PMID 32699268)
- [Acrolein co-treated with methacrylaldehyde co-treated with alpha-pinene co-treated with Ozone] results in increased oxidation of KNSTRN mRNA (PMID 32699268)
- [Air Pollutants results in increased abundance of [Acrolein co-treated with methacrylaldehyde co-treated with alpha-pinene co-treated with Ozone]] which results in increased oxidation of KNSTRN mRNA (PMID 32699268)
- [Acrolein co-treated with methacrylaldehyde co-treated with alpha-pinene co-treated with Ozone] results in increased oxidation of KPNB1 mRNA (PMID 32699268)
- [Air Pollutants results in increased abundance of [Acrolein co-treated with methacrylaldehyde co-treated with alpha-pinene co-treated with Ozone]] which results in increased oxidation of KPNB1 mRNA (PMID 32699268)
- [Acrolein co-treated with methacrylaldehyde co-treated with alpha-pinene co-treated with Ozone] results in decreased expression of KRI1 mRNA (PMID 32699268)
- [Air Pollutants results in increased abundance of [Acrolein co-treated with methacrylaldehyde co-treated with alpha-pinene co-treated with Ozone]] which results in decreased expression of KRI1 mRNA (PMID 32699268)
- [Acrolein co-treated with methacrylaldehyde co-treated with alpha-pinene co-treated with Ozone] results in increased expression of KRIT1 mRNA (PMID 32699268)
- [Air Pollutants results in increased abundance of [Acrolein co-treated with methacrylaldehyde co-treated with alpha-pinene co-treated with Ozone]] which results in increased expression of KRIT1 mRNA (PMID 32699268)
- [Acrolein co-treated with methacrylaldehyde co-treated with alpha-pinene co-treated with Ozone] affects the expression of KRT18 mRNA (PMID 32699268)
- [Air Pollutants results in increased abundance of [Acrolein co-treated with methacrylaldehyde co-treated with alpha-pinene co-treated with Ozone]] which affects the expression of KRT18 mRNA (PMID 32699268)
- [Acrolein co-treated with methacrylaldehyde co-treated with alpha-pinene co-treated with Ozone] results in increased oxidation of KRT5 mRNA (PMID 32699268)
- [Air Pollutants results in increased abundance of [Acrolein co-treated with methacrylaldehyde co-treated with alpha-pinene co-treated with Ozone]] which results in increased oxidation of KRT5 mRNA (PMID 32699268)
- [Acrolein co-treated with methacrylaldehyde co-treated with alpha-pinene co-treated with Ozone] results in increased oxidation of KRT7 mRNA (PMID 32699268)
- [Air Pollutants results in increased abundance of [Acrolein co-treated with methacrylaldehyde co-treated with alpha-pinene co-treated with Ozone]] which results in increased oxidation of KRT7 mRNA (PMID 32699268)
- [Acrolein co-treated with methacrylaldehyde co-treated with alpha-pinene co-treated with Ozone] results in decreased expression of KTN1 mRNA (PMID 32699268)
- [Air Pollutants results in increased abundance of [Acrolein co-treated with methacrylaldehyde co-treated with alpha-pinene co-treated with Ozone]] which results in decreased expression of KTN1 mRNA (PMID 32699268)
- [Acrolein co-treated with methacrylaldehyde co-treated with alpha-pinene co-treated with Ozone] results in increased oxidation of KXD1 mRNA (PMID 32699268)
- [Air Pollutants results in increased abundance of [Acrolein co-treated with methacrylaldehyde co-treated with alpha-pinene co-treated with Ozone]] which results in increased oxidation of KXD1 mRNA (PMID 32699268)
- [Acrolein co-treated with methacrylaldehyde co-treated with alpha-pinene co-treated with Ozone] results in increased oxidation of LAD1 mRNA (PMID 32699268)
- [Air Pollutants results in increased abundance of [Acrolein co-treated with methacrylaldehyde co-treated with alpha-pinene co-treated with Ozone]] which results in increased oxidation of LAD1 mRNA (PMID 32699268)
- [Acrolein co-treated with methacrylaldehyde co-treated with alpha-pinene co-treated with Ozone] results in decreased expression of and results in increased oxidation of LAMA3 mRNA (PMID 32699268)
- [Air Pollutants results in increased abundance of [Acrolein co-treated with methacrylaldehyde co-treated with alpha-pinene co-treated with Ozone]] which results in decreased expression of and results in increased oxidation of LAMA3 mRNA (PMID 32699268)
- [Acrolein co-treated with methacrylaldehyde co-treated with alpha-pinene co-treated with Ozone] results in decreased expression of LAMB1 mRNA (PMID 32699268)
- [Air Pollutants results in increased abundance of [Acrolein co-treated with methacrylaldehyde co-treated with alpha-pinene co-treated with Ozone]] which results in decreased expression of LAMB1 mRNA (PMID 32699268)
- [Acrolein co-treated with methacrylaldehyde co-treated with alpha-pinene co-treated with Ozone] results in increased oxidation of LAMB3 mRNA (PMID 32699268)
- [Air Pollutants results in increased abundance of [Acrolein co-treated with methacrylaldehyde co-treated with alpha-pinene co-treated with Ozone]] which results in increased oxidation of LAMB3 mRNA (PMID 32699268)
- [Acrolein co-treated with methacrylaldehyde co-treated with alpha-pinene co-treated with Ozone] results in increased expression of LARP4 mRNA (PMID 32699268)
- [Air Pollutants results in increased abundance of [Acrolein co-treated with methacrylaldehyde co-treated with alpha-pinene co-treated with Ozone]] which results in increased expression of LARP4 mRNA (PMID 32699268)
- [Acrolein co-treated with methacrylaldehyde co-treated with alpha-pinene co-treated with Ozone] results in decreased expression of LAT2 mRNA (PMID 32699268)
- [Air Pollutants results in increased abundance of [Acrolein co-treated with methacrylaldehyde co-treated with alpha-pinene co-treated with Ozone]] which results in decreased expression of LAT2 mRNA (PMID 32699268)
- [Acrolein co-treated with methacrylaldehyde co-treated with alpha-pinene co-treated with Ozone] results in increased expression of LBR mRNA (PMID 32699268)
- [Acrolein co-treated with methacrylaldehyde co-treated with Ozone] results in increased expression of LBR mRNA (PMID 32845096)
- [Air Pollutants results in increased abundance of [Acrolein co-treated with methacrylaldehyde co-treated with alpha-pinene co-treated with Ozone]] which results in increased expression of LBR mRNA (PMID 32699268)
- [Acrolein co-treated with methacrylaldehyde co-treated with alpha-pinene co-treated with Ozone] results in increased oxidation of LCMT1 mRNA (PMID 32699268)
- [Air Pollutants results in increased abundance of [Acrolein co-treated with methacrylaldehyde co-treated with alpha-pinene co-treated with Ozone]] which results in increased oxidation of LCMT1 mRNA (PMID 32699268)
- [Acrolein co-treated with methacrylaldehyde co-treated with alpha-pinene co-treated with Ozone] results in decreased expression of LDLR mRNA (PMID 32699268)
- [Air Pollutants results in increased abundance of [Acrolein co-treated with methacrylaldehyde co-treated with alpha-pinene co-treated with Ozone]] which results in decreased expression of LDLR mRNA (PMID 32699268)
- [Acrolein co-treated with methacrylaldehyde co-treated with alpha-pinene co-treated with Ozone] results in increased expression of LENG8 mRNA (PMID 32699268)
- [Acrolein co-treated with methacrylaldehyde co-treated with Ozone] results in increased expression of LENG8 mRNA (PMID 32845096)
- [Air Pollutants results in increased abundance of [Acrolein co-treated with methacrylaldehyde co-treated with alpha-pinene co-treated with Ozone]] which results in increased expression of LENG8 mRNA (PMID 32699268)
- [Acrolein co-treated with methacrylaldehyde co-treated with alpha-pinene co-treated with Ozone] results in increased expression of and results in increased oxidation of LEPR mRNA (PMID 32699268)
- [Acrolein co-treated with methacrylaldehyde co-treated with Ozone] results in increased expression of LEPR mRNA (PMID 32845096)
- [Air Pollutants results in increased abundance of [Acrolein co-treated with methacrylaldehyde co-treated with alpha-pinene co-treated with Ozone]] which results in increased expression of and results in increased oxidation of LEPR mRNA (PMID 32699268)
- [Acrolein co-treated with methacrylaldehyde co-treated with alpha-pinene co-treated with Ozone] results in increased expression of LEPROTL1 mRNA (PMID 32699268)
- [Air Pollutants results in increased abundance of [Acrolein co-treated with methacrylaldehyde co-treated with alpha-pinene co-treated with Ozone]] which results in increased expression of LEPROTL1 mRNA (PMID 32699268)
- [Acrolein co-treated with methacrylaldehyde co-treated with alpha-pinene co-treated with Ozone] affects the expression of LETMD1 mRNA (PMID 32699268)
- [Acrolein co-treated with methacrylaldehyde co-treated with Ozone] results in decreased expression of LETMD1 mRNA (PMID 32845096)
- [Air Pollutants results in increased abundance of [Acrolein co-treated with methacrylaldehyde co-treated with alpha-pinene co-treated with Ozone]] which affects the expression of LETMD1 mRNA (PMID 32699268)
- [Acrolein co-treated with methacrylaldehyde co-treated with alpha-pinene co-treated with Ozone] results in increased oxidation of LGALS3BP mRNA (PMID 32699268)
- [Air Pollutants results in increased abundance of [Acrolein co-treated with methacrylaldehyde co-treated with alpha-pinene co-treated with Ozone]] which results in increased oxidation of LGALS3BP mRNA (PMID 32699268)
- [Acrolein co-treated with methacrylaldehyde co-treated with alpha-pinene co-treated with Ozone] results in decreased expression of LGALS8 mRNA (PMID 32699268)
- [Air Pollutants results in increased abundance of [Acrolein co-treated with methacrylaldehyde co-treated with alpha-pinene co-treated with Ozone]] which results in decreased expression of LGALS8 mRNA (PMID 32699268)
- [Acrolein co-treated with methacrylaldehyde co-treated with alpha-pinene co-treated with Ozone] results in increased oxidation of LGALSL mRNA (PMID 32699268)
- [Air Pollutants results in increased abundance of [Acrolein co-treated with methacrylaldehyde co-treated with alpha-pinene co-treated with Ozone]] which results in increased oxidation of LGALSL mRNA (PMID 32699268)
- [Acrolein co-treated with methacrylaldehyde co-treated with alpha-pinene co-treated with Ozone] results in increased oxidation of LGMN mRNA (PMID 32699268)
- [Air Pollutants results in increased abundance of [Acrolein co-treated with methacrylaldehyde co-treated with alpha-pinene co-treated with Ozone]] which results in increased oxidation of LGMN mRNA (PMID 32699268)
- [Acrolein co-treated with methacrylaldehyde co-treated with alpha-pinene co-treated with Ozone] results in increased oxidation of LGR4 mRNA (PMID 32699268)
- [Air Pollutants results in increased abundance of [Acrolein co-treated with methacrylaldehyde co-treated with alpha-pinene co-treated with Ozone]] which results in increased oxidation of LGR4 mRNA (PMID 32699268)
- [Acrolein co-treated with methacrylaldehyde co-treated with alpha-pinene co-treated with Ozone] results in decreased expression of LIF mRNA (PMID 32699268)
- [Air Pollutants results in increased abundance of [Acrolein co-treated with methacrylaldehyde co-treated with alpha-pinene co-treated with Ozone]] which results in decreased expression of LIF mRNA (PMID 32699268)
- [Acrolein co-treated with methacrylaldehyde co-treated with alpha-pinene co-treated with Ozone] results in decreased expression of LIFR mRNA (PMID 32699268)
- [Air Pollutants results in increased abundance of [Acrolein co-treated with methacrylaldehyde co-treated with alpha-pinene co-treated with Ozone]] which results in decreased expression of LIFR mRNA (PMID 32699268)
- [Acrolein co-treated with methacrylaldehyde co-treated with alpha-pinene co-treated with Ozone] results in increased oxidation of LIG1 mRNA (PMID 32699268)
- [Air Pollutants results in increased abundance of [Acrolein co-treated with methacrylaldehyde co-treated with alpha-pinene co-treated with Ozone]] which results in increased oxidation of LIG1 mRNA (PMID 32699268)
- [Acrolein co-treated with methacrylaldehyde co-treated with alpha-pinene co-treated with Ozone] results in decreased expression of LIG4 mRNA (PMID 32699268)
- [Acrolein co-treated with methacrylaldehyde co-treated with Ozone] results in decreased expression of LIG4 mRNA (PMID 32845096)
- [Air Pollutants results in increased abundance of [Acrolein co-treated with methacrylaldehyde co-treated with alpha-pinene co-treated with Ozone]] which results in decreased expression of LIG4 mRNA (PMID 32699268)
- [Acrolein co-treated with methacrylaldehyde co-treated with alpha-pinene co-treated with Ozone] results in increased oxidation of LIMA1 mRNA (PMID 32699268)
